# groEL1 regulon

Organism: Mycobacterium tuberculosis H37Rv
Source: Abasy Atlas

Activated targets (1):
- groEL1, chaperonin GroEL: weak evidence

Regulator gene: chaperonin GroEL
